Osteoblast: BMP
Organism: Homo sapiens
SIGNOR pathway: SIGNOR-OsteoBMP

Bone Morphogenetic Proteins (BMPs) have an essential role in osteogenic differentiation. Moreover, BMPs are involved in Heterotopic Ossification (HO) that occurs in some muscle pathological conditions. These cytokines bind Type I and Type II serine/threonine receptors that transduce signal into the cell. SMAD-dependent pathway and SMAD-independent pathway (a MAPK signal transduction) up-regulate osteogenic transcription factors, such as RUNX2, DLX5 and SP7, starting osteoblast differentiation.

Causal relations, from stimulus to outcome:
- SMAD1/5/8 (protein family: SMAD9, SMAD1, SMAD5) is a component of SMAD1/5/8/SMAD4 (complex).
  Evidence (PMID 20957627; Homo sapiens): Whereas alk5 signalling is mediated by phosphorylation of smad2 and smad3 proteins, alk1 signalling is mediated by smad1, smad5, and smad8. Activated smads form a complex with the common smad (co-smad; smad4 in mammals) and shuttle into the nucleus.
- SMAD4 (SMAD family member 4) is a component of SMAD1/5/8/SMAD4 (complex).
  Evidence (PMID 9436979; Homo sapiens): Bone morphogenetic protein (BMP) receptors signal by phosphorylating Smad1, which then associates with Smad4; this complex moves into the nucleus and activates transcription.
  Evidence (PMID 20957627; Homo sapiens): Whereas alk5 signalling is mediated by phosphorylation of smad2 and smad3 proteins, alk1 signalling is mediated by smad1, smad5, and smad8. Activated smads form a complex with the common smad (co-smad; smad4 in mammals) and shuttle into the nucleus.
- BMP2 (Bone morphogenetic protein 2) up-regulates BMP2 by binding.
  Evidence (PMID 11178121; Homo sapiens, muscle): Bmps are dimeric proteins with a single interchain disulfide bond. The dimeric conformation is an absolute requirement for the biological action and interaction with receptors
- BMP2 up-regulates the activity of BMPR2 by binding; target in BMPR1A/1B/2.
  Evidence (PMID 7791754; Chlorocebus aethiops): Under our assay conditions, bmp-2 binds better to bmpr-ii in combination with actr-i or bmpr-ib than in combination with bmpr-ia
- BMP2 up-regulates SMAD1/5/8 (protein family) (indirect).
  Evidence (PMID 22298955; Homo sapiens; inferred from 70% of family members): Neogenin, a transmembranous protein, was reported to regulate bmp receptor association with lipid raft, where bmp induces canonical smad1/5/8 phosphorylation.
- BMP2 up-regulates the activity of BMPR1A by binding.
  Evidence (PMID 18937504; in vitro): Here we report the high-resolution NMR structure of BMPR-IA ECD in solution, revealing that a large part of the ligand-binding epitope is unfolded and flexible before formation of the complex. The binding beta4beta5 loop of BMPR-IA passes through a structural rearrangement upon BMP-2 binding.
- BMP2 up-regulates BMPR1A by binding.
  Evidence (PMID 26330344): BMP interacts with specific receptors on the cell surface, BMP receptor types 1 and 2 (BMPr1 and BMPr2).
- BMP2 up-regulates MAPK14 (indirect).
  Evidence (PMID 12589053; Homo sapiens): Specific inhibitors for p38 kinase inhibited bmp2-induced adipocytic differentiation and transcriptional activation of ppargamma, whereas overexpression of smad6 had no effect on transcriptional activity of ppargamma.
- BMP2 up-regulates BMPR2 by binding; target in BMPR1A/1B/2.
  Evidence (PMID 7791754; Homo sapiens): Bmpr-ii is a transmembrane serine/threonine kinase that binds bmp-2 and bmp-7 in association with multiple type i receptors, including bmpr-ia/brk1, bmpr-ib, and actr-i, which is also an activin type i receptor.
- BMPR1A (Bone morphogenetic protein receptor type-1A) up-regulates the activity of SMAD1/5/8 (protein family) by phosphorylation.
  Evidence (PMID 19620713; Mus musculus, C3H10T1/2 cell): The expression of CA-BMPr1A and CA-BMPr1B mRNA was confirmed by RT-PCR using appropriate primers to distinguish expression of the constitutively active receptors from endogenous BMP receptors; specific antibodies for these receptors were not available. However, the functional effects of their expression, i.e., phosphorylation of Smad1/5/8 and p38 MAPK, verify overexpression of the constitutively active receptors (Fig. 3B). Thus, their overexpression provoked a substantial rise in the phosphorylation of Smad1/5/8 and p38 MAPK, known downstream phosphorylated intermediates in the BMP signaling pathway (Fig. 3B) (16, 17).
  Evidence (PMID 9442019; Homo sapiens, C2C12 cell, HEK-293-EBNA cell, L-6 myoblast cell): In this study, we isolated human Smad5 and found that Smad5 was involved in BMP-2 signaling cascades, which mediate the bone-inducing effects of BMP-2. Smad5 was directly serine-phosphorylated by BMPIR through a physical interaction. The activated Smad5 subsequently formed a complex with DPC4, and this complex was then translocated to the nucleus.
- BMPR1A up-regulates BMPR2 by binding.
  Evidence (PMID 10712517; Mus musculus): Using several complementary approaches, we investigated the formation of homomeric and heteromeric complexes between the two known bmp type i receptors
- BMPR1A up-regulates the activity of MAPK14 (indirect).
  Evidence (PMID 19620713; Mus musculus): The expression of CA-BMPr1A and CA-BMPr1B mRNA was confirmed by RT-PCR using appropriate primers to distinguish expression of the constitutively active receptors from endogenous BMP receptors; specific antibodies for these receptors were not available. However, the functional effects of their expression, i.e., phosphorylation of Smad1/5/8 and p38 MAPK, verify overexpression of the constitutively active receptors (Fig. 3B). Thus, their overexpression provoked a substantial rise in the phosphorylation of Smad1/5/8 and p38 MAPK, known downstream phosphorylated intermediates in the BMP signaling pathway (Fig. 3B) (16, 17).
- BMPR1A up-regulates the activity of MAP3K7 (indirect).
  Evidence (PMID 8533096; Mus musculus): We also examined whether TAK1 was activated by bone morphogenetic protein (BMP). BMP-4 also stimulated TAK1 activity in a time- and dose-dependent manner
- BMPR2 (Bone morphogenetic protein receptor type-2) up-regulates BMPR1A by phosphorylation; acting in BMPR1A/1B/2; target in BMPR1A/1B/2.
  Evidence (PMID 18756288; Homo sapiens): Bmp ligands bind to the bmp receptors bmpr1 and bmpr2, and bmpr2 then phosphorylates and activates bmpr1.
- BMPR2 up-regulates BMPR1A by binding.
  Evidence (PMID 7791754; Chlorocebus aethiops): Bmpr-ii is a transmembrane serine/threonine kinase that binds bmp-2 and bmp-7 in association with multiple type i receptors, including bmpr-ia/brk1, bmpr-ib, and actr-i, which is also an activin type i receptor.
- BMPR2 up-regulates the activity of BMPR1A by binding.
  Evidence (PMID 10712517; Mus musculus): Using several complementary approaches, we investigated the formation of homomeric and heteromeric complexes between the two known BMP type I receptors (BR-Ia and BR-Ib) and the BMP type II receptor (BR-II). Coimmunoprecipitation studies detected the formation of heteromeric and homomeric complexes among all the BMP receptor types even in the absence of ligand.
- MAPK14 (Mitogen-activated protein kinase 14) up-regulates the activity of SP7 by phosphorylation.
  Evidence (PMID 20682789; Mus musculus): We therefore propose that Osterix binds to Sp1 sequences on target gene promoters and that its phosphorylation by p38 enhances recruitment of coactivators to form transcriptionally active complexes
- MAPK14 up-regulates the activity of DLX5 by phosphorylation at Ser34 (MHHPSQEsPTLPESS).
  Evidence (PMID 18056716; Mus musculus): We show that Dlx5 is a novel substrate for p38 MAPK in vitro and in vivo and that Ser-34 and Ser-217 are the sites phosphorylated by p38
- MAPK14 up-regulates the activity of RUNX2 by phosphorylation.
  Evidence (PMID 20551513; Mus musculus): Mechanistic analysis revealed that the TAK1–MKK3/6–p38 MAPK axis phosphorylated Runx2, promoting its association with the coactivator CREB-binding protein (CBP), which was required to regulate osteoblast genetic programs. These findings reveal an in vivo function for p38β and establish that MAPK signaling is essential for bone formation in vivo.
- SMAD1/5/8 (protein family) up-regulates SMAD4 by binding; acting in SMAD1/4.
  Evidence (PMID 21454478; Homo sapiens; inferred from 70% family members): Upon ligand binding, the specific heteromeric transmembrane serine/threonine kinase receptor complexes undergo phosphorylation/activation and subsequently phosphorylate the two ser residues in the c-terminal sxs motif of specific r-smads, smad1/5/8 for bmp pathway and smad2/3 for tgf-_/activin signaling. The activated r-smads then associate with co-smad, smad4. The heteromeric complexes translocate into the nucleus, where they bind to dna directly or indirectly to regulate the transcription of specific genes.
- MAP3K7 (Mitogen-activated protein kinase kinase kinase 7) up-regulates the activity of MAP3K7 by phosphorylation at Ser192 (HMTNNKGsAAWMAPE), Thr178 (LKICDFGtACDIQTH), Thr184 (GTACDIQtHMTNNKG), Thr187 (CDIQTHMtNNKGSAA).
  Evidence (PMID 10702308; Homo sapiens): A mutant of TAK1 that lacks kinase activity is not phosphorylated either following IL-1 treatment or when coexpressed with TAB1, indicating that TAK1 phosphorylation is due to autophosphorylation. Furthermore, mutation to alanine of a conserved serine residue (Ser-192) in the activation loop between kinase domains VII and VIII abolishes both phosphorylation and activation of TAK1. These results suggest that IL-1 and ectopic expression of TAB1 both activate TAK1 via autophosphorylation of Ser-192.
  Evidence (PMID 20538596; in vitro): Analyses of phosphorylation site mutants of the activation segment indicate that autophosphorylation of Ser-192 precedes TAB1 phosphorylation and is followed by sequential phosphorylation of Thr-178, Thr-187, and finally Thr-184. Finally, we present a model for the chronological order of events governing TAB1-induced TAK1 autoactivation.
- MAP3K7 up-regulates the activity of MAP2K3 by phosphorylation.
  Evidence (PMID 21902831; Homo sapiens, myoblast): TAK1 can phosphorylate and activate MAP kinase kinase 3/6 (MKK3/6), and numerous studies have demonstrated a requirement for MKK3/6 activity in the initiation of myoblast differentiation, again in a p38-dependent manner.
  Evidence (PMID 17299140; Mus musculus): Taken together, our data indicate that TAK1 and TAB1 play a pivotal role as upstream signal transducers activating the MKK3-p38 MAPK signaling cascade that leads to the induction of type I collagen expression by TGF-beta(1). In addition, our findings also suggest that TAK1 has a novel function in regulation of the steady-state protein levels of MKK3 and p38 MAPK.
- MAP3K7 up-regulates the activity of MAP2K6 by phosphorylation.
  Evidence (PMID 11460167; Homo sapiens): The activity of tak1 to phosphorylate mkk6, which activates the jnk-p38 kinase pathway, is directly regulated by k63-linked polyubiquitination
  Evidence (PMID 21902831; Homo sapiens): Tak1 can phosphorylate and activate map kinase kinase 3/6 (mkk3/6), and numerous studies have demonstrated a requirement for mkk3/6 activity in the initiation of myoblast differentiation, again in a p38-dependent manner.
- DLX5 (Homeobox protein DLX-5) increases the expression of RUNX2 by transcriptional regulation (indirect).
  Evidence (PMID 22298955; Homo sapiens): Dlx5 can drive runx2 expression and osteogenic differentiation in developing cranial suture mesenchyme , indicat-ing that dlx5 can work as an upstream gene of runx2.
  Evidence (PMID 17335796; Homo sapiens): Dlx5 can drive runx2 expression and osteogenic differentiation in developing cranial suture mesenchyme.
- DLX5 up-regulates Osteoblast_differentiation (phenotype) (indirect).
  Evidence (PMID 12000792; Mus musculus): In conclusion, Dlx5 and Dlx6 are dynamic regulators of mammalian development, which are absolutely required for proper craniofacial and skeletal development and which display overlapping genetic functions in all tissues in which they are expressed. In addition, they appear to act as essential regulators of chondrogenesis and osteogenesis.
- RUNX2 (Runt-related transcription factor 2) increases the expression of BMP2 by transcriptional regulation (indirect).
  Evidence (PMID 15765505; Homo sapiens): Runx2 is an important mediator of the expression of bmp-2 in response to fgf stimulation in cranial bone development
- RUNX2 increases the expression of RUNX2 by transcriptional regulation (indirect).
  Evidence (PMID 11331591; Mus musculus): Together, these results suggest that the inhibition of cbfa1 transcription by TGF-_ requires both the presence of CBFA1 and CBFA1 binding to the cbfa1 promoter.
- RUNX2 up-regulates SP7 by transcriptional regulation (indirect).
  Evidence (PMID 16574347; Mus musculus): Osx promoter activity was up-regulated by 2 fold after Runx2 over-expression in ATDC5 cells. Osx Is Phosphorylated by p38 at Ser-73 and Ser-77
- RUNX2 up-regulates Osteoblast_differentiation (phenotype) (indirect).
  Evidence (PMID 9182762; Mus musculus): Osf2/cbfa1 as an osteoblast-specific transcription factor and as a regulator of osteoblast differentiation
- SP7 (Transcription factor Sp7) up-regulates Osteoblast_differentiation (phenotype) (indirect).
  Evidence (PMID 11792318; Mus musculus): Our results established that the novel transcription factor Osx is required for osteoblast differentiation and hence for bone formation.
- SMAD1/5/8/SMAD4 (complex: SMAD4, SMAD1/5/8) up-regulates DLX5 by transcriptional regulation (indirect).
  Evidence (PMID 12815054; Mus musculus, C2C12 cell): Over-expression of Smad1 or Smad5, mediators of BMP-signaling, also induced Dlx5 expression even in the absence of BMP-2 treatment concomitant with positive ALP staining
- SMAD1/5/8/SMAD4 (complex) up-regulates RUNX2 by transcriptional regulation (indirect).
  Evidence (PMID 27563484; Homo sapiens): Smad1/5/8-Smad4 complex transcribed Runx2 expression, as they complex with Runx2 to initiate other osteoblast gene expression.
  Evidence (PMID 11073979; Mus musculus, C2C12 cell): As shown in Fig. 8A, overexpression of Smad5 by itself induced Runx2 expression even in the absence of BMP-2 (lane 5). Western blot analysis also confirmed the induced level of Runx2 protein in C2C12-Sm5 cells (Fig. 8B)
- SMAD1/5/8/SMAD4 (complex) up-regulates the activity of RUNX2 by binding.
  Evidence (PMID 15573378; Homo sapiens, HeLa cell): The Runx2 WT and deletion constructs (1 –495, 1–464, and 1–432) all physically interact with the BMP2 responsive Smad 1
- MAP2K3 (Dual specificity mitogen-activated protein kinase kinase 3) up-regulates the activity of MAPK14 by phosphorylation at Tyr182 (TDDEMTGyVATRWYR), Thr180 (RHTDDEMtGYVATRW).
  Evidence (PMID 8622669; Homo sapiens): Mkk3 is a protein kinase that phosphorylates and activates p38 map kinase but does not phosphorylate the related jnk or erk map kinases.
  Evidence (PMID 7839144; Chlorocebus aethiops): Two human MAP kinase kinases (MKK3 and MKK4) were cloned that phosphorylate and activate p38 MAP kinase.
  Evidence (PMID 8622669; Homo sapiens): Mkk3 is a protein kinase that phosphorylates and activates p38 map kinase but does not phosphorylate the related jnk or erk map kinases. MKK3 is therefore a specific activator of p38 MAP kinase that is independent of the JNK and ERK signaling pathways.
  Evidence (PMID 7535770; Homo sapiens, neutrophil, macrophage, monocyte): Recently, two map kinase kinases (mkk3 and mkk4) that activate p38 map kinase have been identified. the mechanism of p38 activation is mediated by dual phosphorylation on thr-180 and tyr-182.
- MAP2K6 (Dual specificity mitogen-activated protein kinase kinase 6) up-regulates the activity of MAPK14 by phosphorylation at Tyr182 (TDDEMTGyVATRWYR), Thr180 (RHTDDEMtGYVATRW).
  Evidence (PMID 8974401; Homo sapiens, COS-7 cell): A MAP kinase kinase kinase (MAPKKK), termed ASK1, was identified that activated two different subgroups of MAP kinase kinases (MAPKK), SEK1 (or MKK4) and MKK3/MAPKK6 (or MKK6), which in turn activated stress-activated protein kinase (SAPK, also known as JNK; c-Jun amino-terminal kinase) and p38 subgroups of MAP kinases, respectively.
  Evidence (PMID 8622669; Chlorocebus aethiops): These data indicate that mkk6 phosphorylates p38 map kinase on thr-180 and tyr-182, the sites of phosphorylation that activate p38 map kinase
  Evidence (PMID 10480932; Homo sapiens): We have found that p38 mitogen-activated protein kinase, and its direct activator MKK6 are rapidly activated in response to TGF-beta.
  Evidence (PMID 20551513; Homo sapiens): Expression of a constitutively active mutant of MKK6 (MKK6-glu) (39), but not a kinase-inactive mutant of MKK6 (MKK6-K82A) (39), strongly promoted human MSC differentiation to osteoblasts as shown by increased ALP activity and extracellular matrix mineralization (Figure 4E). Furthermore, MKK6-glu–expressing osteoblasts were treated with inhibitors of p38, JNK, and MEK (Figure 4F). Only treatment with the p38 inhibitor SB203580 blocked the effects of MKK6-glu.
- MAP2K6 up-regulates the activity of MAP2K6 by phosphorylation.
  Evidence (PMID 10347227; Homo sapiens, HEK-293 cell): However, the autocatalytic activities of both mkk6 and mkk7 were enhanced by their coexpression with either mekk3 or mekk2.

Genes: BMP2, BMPR1A, BMPR2, DLX5, MAP2K3, MAP2K6, MAP3K7, MAPK14, RUNX2, SMAD1, SMAD4, SMAD5, SMAD9, SP7